# Potassium voltage-gated channel subfamily E member 2 (gene KCNE2, UniProt Q9Y6J6, HMDBP10842, locus 21q22.12); also called MinK-related peptide 1, Minimum potassium ion channel-related peptide 1, Potassium channel subunit beta MiRP1

Organism: Homo sapiens
Location: Membrane; Single-pass type I membrane protein
General function: Involved in voltage-gated potassium channel activity
Specific function: Ancillary protein that assembles as a beta subunit with a voltage-gated potassium channel complex of pore-forming alpha subunits. Modulates the gating kinetics and enhances stability of the channel complex. Associated with KCNH2/HERG is proposed to form the rapidly activating component of the delayed rectifying potassium current in heart (IKr). May associate with KCNQ2 and/or KCNQ3 and modulate the native M-type current. May associate with KCNQ1/KVLTQ1 and elicit a voltage-independent current. May associate with HCN1 and HCN2 and increase potassium current
Domains: ISK_Channel (PF02060)

## Associated metabolites
Potassium

## Pathways
Acebutolol Action Pathway (SMP00296); Alprenolol Action Pathway (SMP00297); Amiodarone Action Pathway (SMP00665); Amlodipine Action Pathway (SMP00376); Arbutamine Action Pathway (SMP00664); Atenolol Action Pathway (SMP00298); Betaxolol Action Pathway (SMP00299); Bevantolol Action Pathway (SMP00668); Bisoprolol Action Pathway (SMP00300); Bopindolol Action Pathway (SMP00657); Bupranolol Action Pathway (SMP00670); Carteolol Action Pathway (SMP00658); Carvedilol Action Pathway (SMP00367); Diltiazem Action Pathway (SMP00359); Disopyramide Action Pathway (SMP00325); Dobutamine Action Pathway (SMP00662); Epinephrine Action Pathway (SMP00661); Esmolol Action Pathway (SMP00301); Felodipine Action Pathway (SMP00377); Flecainide Action Pathway (SMP00331); Fosphenytoin (Antiarrhythmic) Action Pathway (SMP00326); Ibutilide Action Pathway (SMP00332); Isoprenaline Action Pathway (SMP00663); Isradipine Action Pathway (SMP00378); Labetalol Action Pathway (SMP00368); Levobunolol Action Pathway (SMP00666); Lidocaine (Antiarrhythmic) Action Pathway (SMP00328); Metipranolol Action Pathway (SMP00667); Metoprolol Action Pathway (SMP00302); Mexiletine Action Pathway (SMP00329); Muscle/Heart Contraction (SMP00588); Nadolol Action Pathway (SMP00303); Nebivolol Action Pathway (SMP00366); Nifedipine Action Pathway (SMP00379); Nimodipine Action Pathway (SMP00380); Nisoldipine Action Pathway (SMP00381); Nitrendipine Action Pathway (SMP00382); Oxprenolol Action Pathway (SMP00304); Penbutolol Action Pathway (SMP00305); Phenytoin (Antiarrhythmic) Action Pathway (SMP00327); Pindolol Action Pathway (SMP00306); Practolol Action Pathway (SMP00669); Procainamide (Antiarrhythmic) Action Pathway (SMP00324); Propranolol Action Pathway (SMP00307); Quinidine Action Pathway (SMP00323); Sotalol Action Pathway (SMP00660); Timolol Action Pathway (SMP00659); Tocainide Action Pathway (SMP00330); Verapamil Action Pathway (SMP00375)

## Gene Ontology
Component: cell part; membrane
Function: ion channel activity; voltage-gated potassium channel activity; potassium channel activity; cation channel activity; transporter activity; ion transmembrane transporter activity; substrate-specific transmembrane transporter activity; transmembrane transporter activity
Process: monovalent inorganic cation transport; potassium ion transport; cation transport; ion transport; transport; establishment of localization

## References
PMID 15489334, PMID 19369195, PMID 10219239, PMID 16922724, PMID 11874988, PMID 11034315, PMID 11101505, PMID 12185453, PMID 15368194